CMP-3-deoxy-D-manno-octulosonate biosynthesis in Salmonella agona (strain SL483)

Class: Nucleotide-sugar biosynthesis

Sub-pathway: CMP-3-deoxy-D-manno-octulosonate from 3-deoxy-D-manno-octulosonate and CTP
Step 1 of 1: 3-deoxy-manno-octulosonate cytidylyltransferase, gene kdsB (SeAg_B0994), UniProt B5F1S0, EC 2.7.7.38
  3-deoxy-alpha-D-manno-oct-2-ulosonate + CTP = CMP-3-deoxy-beta-D-manno-octulosonate + diphosphate [RHEA:23448]
  Location: Cytoplasm
  Evidence for the pathway: by sequence model
